Relations of Homo sapiens MIR5091 in Comparative Toxicogenomics Database, through Pathway Commons

MIR5091 is affected by sodium arsenite [PMID 28972549].